Eqtn (MGI:MGI:1915003)
Organism: Mus musculus
Type: Gene Ontology causal activity model

Annotated activities:
- Eqtn acts causally upstream of or within endocytosis [PMID 19285662]
- Eqtn acts causally upstream of or within acrosome assembly (occurs in testis) [PMID 18689890]
- Eqtn acts causally upstream of or within acrosomal vesicle exocytosis (occurs in sperm) [PMID 19285662]
- Eqtn acts causally upstream of or within fusion of sperm to egg plasma membrane involved in single fertilization [PMID 9674989]
- Eqtn has protein binding; input Snap25 [PMID 19285662]
Other statements:
- Eqtn (located in acrosomal membrane (part of spermatid)) [PMID 16831425]
- Eqtn (located in cytoplasm) [PMID 16831425]
- Eqtn (located in early endosome) [PMID 16831425]
- Eqtn (located in inner acrosomal membrane (part of sperm)) [PMID 19605790]
- Eqtn (located in nucleus) [PMID 16831425]
- Eqtn (located in outer acrosomal membrane (part of sperm)) [PMID 20032212]
- Eqtn (located in plasma membrane) [PMID 16831425]
- Eqtn (located in plasma membrane) [PMID 19605790]